Reaction class: C2c-C2c:*-*:C1b+N2b+S1a-C1b+N2b+S2a; N2b-N2b:*-*:C2c+O2a-C2c+O2a; S1a-S2a:*-C1y:C2c-C2c
KEGG reaction class RC03622 (atom-type changes at the reaction centre, the different atoms and the matched atoms)

## Substrate-product pairs
- Glucotropaeolin / Phenyl-N-(sulfonatooxy)methanimidothioate

## Reactions
- Glucotropaeolin + H2O <=> Phenyl-N-(sulfonatooxy)methanimidothioate + D-Glucose (R13779)

## Pathways
- Glucosinolate metabolism (rn00966)
- Biosynthesis of secondary metabolites (rn01110)

## Orthologs
- myrosinase [EC:3.2.1.147] (K01237)
